MNXR129387: L-amino-acid oxidase

Reaction: 2-oxosuccinamate + NH4(+) + H2O2 = L-asparagine + O2 + H2O
Mass and charge balanced.
Compounds:
- 2-oxosuccinamate (MNXM1091726; chebi:57735), C4H4NO4, charge -1, SMILES NC(=O)CC(=O)C(=O)[O-]
- NH4(+) (MNXM729302; chebi:28938), H4N, charge 1, SMILES [H][N+]([H])([H])[H]
- H2O2 (MNXM732620; chebi:16240), H2O2, charge 0, SMILES [H]OO[H]
- L-asparagine (MNXM1107821; chebi:58048), C4H8N2O3, charge 0, SMILES NC(=O)C[C@H]([NH3+])C(=O)[O-]
- O2 (MNXM735438; chebi:15379), O2, charge 0, SMILES O=O
- H2O (WATER; mnx:WATER), H2O, charge 0, SMILES [H]O[H]
EC numbers: 1.4.3.2 (L-amino-acid oxidase)

The same reaction in each source database:
- Rhea 61224: L-asparagine + O2 + H2O = 2-oxosuccinamate + H2O2 + NH4(+)
- SABIO-RK 10043: H2O + L-Asparagine + O2 = NH3 + H2O2 + 2-Oxosuccinamate
